bromodomain and PHD finger containing 1
Class: protein
Family: Non-enzymatic BRD containing proteins
Genes: human BRPF1; mouse Brpf1; rat Brpf1

Ligands:
NI-57 (binding, selective; pKd 7.5; human)
OF-1 (binding; pKd 7.0; human)
PFI-4 (binding, selective; pKd 7.9; human)
compound 1 [PMID: 25408830] (binding; pIC50 5.0; human; PMID 25408830)
compound 2 [PMID: 25408830] (binding; pIC50 5.6; human; PMID 25408830)
compound 3 [PMID: 25408830] (binding; pIC50 4.3; human; PMID 25408830)
compound 34 [PMID: 25974391] (binding, selective; pKd 6.9; human; PMID 25974391)